Imam2011_RhodobacterSphaeroides_MetabolicNetwork (BioModels MODEL1106220000): Sulfur metabolism
Organism: Cereibacter sphaeroides
4 reactions and 5 genes.

reaction | equation | compartment | EC | gene rule | PMID
RXN0865: phosphoadenosine phosphosulfate reductase | Thioredoxin + 3'-Phosphoadenylylsulfate ⇌ Thioredoxindisulfide + Sulfite + Adenosine3',5'-bisphosphate + 2 H | cytosol | - | RSP_1941 | -
RXN0866: sulfite/nitrite reductase | Hydrogensulfide + 3 Oxidizedferredoxin + 3 H2O ⇌ Sulfite + 3 Reducedferredoxin + 8 H | cytosol | - | RSP_1942 | -
RXN1310: Thiosulfate/sulfite conversion | Thiosulfate ⇌ Sulfite + Sulfur | cytosol | - | ? | -
RXN1311: Sulfite oxidase | Sulfite + Oxygen + H2O ⇌ Sulfate + H2O2 | cytosol | - | RSP_1410 and RSP_1411 | -

Genes: RSP_1941, RSP_1942, ?, RSP_1410, RSP_1411